Organism: Homo sapiens

Receptors in cell-cell communication lists:
HTR6 (5-hydroxytryptamine receptor 6): listed by Cellinker (via LIANA), LIANA consensus, NicheNet v2

Ligand: SNX14
Protein name: Sorting nexin-14